ELOA2 (transcription elongation factor B polypeptide 3B (elongin A2))
Signalling relations curated in SPIKE. Organism: Homo sapiens.

- Interacts with: KRTAP4-12 (IP) [PMID 16189514, 16713569]; TRIM37 (IP) [PMID 16189514, 16713569]; TRAF2 (IP) [PMID 16189514, 16713569]; CBX5 (IP) [PMID 16189514, 16713569]; SOHLH2 (Y2H) [PMID 16189514, 17145710]; CALCOCO2 (Y2H) [PMID 16189514, 17145710]; DVL2 (IP) [PMID 16189514, 16713569]; CEP70 (Y2H) [PMID 16189514, 17145710]; COIL (IP) [PMID 16713569]; ZNF165 (IP) [PMID 16189514, 16713569]; ZBTB43 (IP) [PMID 16189514, 16713569]